Curated chemical-gene interactions, Comparative Toxicogenomics Database
Organism: organism not stated

Interactions in context:
- the compound binds to and results in increased activity of HTR2B protein (PMID 17202450)

Compound: Fenfluramine (MeSH D005277)
